Reaction: 2 H2O + NADP+ + (S)-1-Pyrroline-5-carboxylate <-> H+ + L-Glutamate + NADPH (SABIO-RK)

Solanum tuberosum: L-glutamate gamma-semialdehyde dehydrogenase (EC 1.2.1.88). Source: [delta]1-Pyrroline-5-Carboxylate Dehydrogenase from Cultured Cells of Potato (Purification and Properties) (PMID 12223682).
  - (S)-1-Pyrroline-5-carboxylate + H2O + NADP+ => H+ + NADPH + L-Glutamate; pH 7.4, 35 °C; concentration((S)-1-Pyrroline-5-carboxylate) 0.002 M, concentration(unknown compound) 5e-08 to 2.5e-07 katal l^-1, Km(NADP+) 0.000662 ± 3.6e-05 M, concentration(NADP+) 0.0001 to 0.0025 M